Organism: Homo sapiens
Source: OmniPath curated transcription factor targets

Targets, with the resources that list them (27):
- BCL2 (BCL2 apoptosis regulator): CollecTRI, DoRothEA, DoRothEA-A, HTRI, HTRIdb, RegNetwork, TRED, TRRUST; PMID 10542244
- CCNA1 (cyclin A1): CollecTRI, DoRothEA, RegNetwork, TRED, TRRUST; PMID 12044952
- CFTR (CF transmembrane conductance regulator): CollecTRI, DoRothEA, ExTRI, GEREDB, RegNetwork, TRED, TRRUST; PMID 10075672
- CGA (glycoprotein hormones, alpha polypeptide): CollecTRI, DoRothEA, ExTRI, NTNU.Curated, RegNetwork, TRED, TRRUST; PMID 10341006, 11014230
- CYP11B1 (cytochrome P450 family 11 subfamily B member 1): CollecTRI, DoRothEA, RegNetwork, TRED, TRRUST; PMID 11014212, 11196473
- CYP11B2 (cytochrome P450 family 11 subfamily B member 2): CollecTRI, DoRothEA, JASPAR, RegNetwork, TRED, TRRUST; PMID 11196473
- EGR1 (early growth response 1): CollecTRI, DoRothEA, ExTRI, JASPAR, NTNU.Curated, RegNetwork, SIGNOR, TRED; PMID 10391889
- ERBB2 (erb-b2 receptor tyrosine kinase 2): CollecTRI, DoRothEA, RegNetwork, TRED, TRRUST; PMID 10698518
- FLT1 (fms related receptor tyrosine kinase 1): CollecTRI, DoRothEA, HOCOMOCO, RegNetwork, TRED, TRRUST; PMID 7499271
- FTH1 (ferritin heavy chain 1): CollecTRI, DoRothEA, SIGNOR, TRRUST; PMID 17565989
- GABPA (GA binding protein transcription factor subunit alpha): ARACNe-GTEx, CollecTRI, DoRothEA, TRRUST; PMID 10585419
- H4C9 (H4 clustered histone 9): CollecTRI, DoRothEA, HTRI, HTRIdb; PMID 7779811
- IL10 (interleukin 10): CollecTRI, CytReg, DoRothEA, ExTRI, RegNetwork, SIGNOR, TRED, TRRUST; PMID 10540320
- LDHA (lactate dehydrogenase A): CollecTRI, DoRothEA, RegNetwork, TRED, TRRUST; PMID 9632793
- MAP1LC3B (microtubule associated protein 1 light chain 3 beta): CollecTRI, DoRothEA, ReMap, TRRUST; PMID 20514020
- MITF (melanocyte inducing transcription factor): CollecTRI, DoRothEA, ExTRI, GEREDB, TRRUST; PMID 12966428, 16766266, 20068147
- MUC2 (mucin 2, oligomeric mucus/gel-forming): CollecTRI, DoRothEA, ExTRI, NTNU.Curated, TRRUST; PMID 16227528
- NTS (neurotensin): CollecTRI, DoRothEA, RegNetwork, TRED, TRRUST; PMID 7791794
- PCSK1 (proprotein convertase subtilisin/kexin type 1): CollecTRI, DoRothEA, RegNetwork, SIGNOR, TRED, TRRUST; PMID 8999965
- PLAUR (plasminogen activator, urokinase receptor): CollecTRI, DoRothEA, RegNetwork, TRED, TRRUST; PMID 12369939
- SLC20A1 (solute carrier family 20 member 1): CollecTRI, DoRothEA, RegNetwork, TRED, TRRUST; PMID 11722845
- SLC22A8 (solute carrier family 22 member 8): CollecTRI, DoRothEA, ExTRI, GEREDB, TRRUST; PMID 16809478
- TGFB2 (transforming growth factor beta 2): CollecTRI, CytReg, DoRothEA, DoRothEA-A, ExTRI, GEREDB, HTRI, HTRIdb, RegNetwork, TRED, TRRUST; PMID 10567368, 11776974
- TH (tyrosine hydroxylase): CollecTRI, DoRothEA, ExTRI, GEREDB, NTNU.Curated, RegNetwork, TRED, TRRUST; PMID 11108136
- TOP2A (DNA topoisomerase II alpha): CollecTRI, DoRothEA, RegNetwork, TRED, TRRUST; PMID 12104051
- UGT8 (UDP glycosyltransferase 8): CollecTRI, DoRothEA, DoRothEA-A, HTRI, HTRIdb, PAZAR, RegNetwork, TRED; PMID 15229398
- USP7 (ubiquitin specific peptidase 7): CollecTRI, DoRothEA, TRRUST; PMID 7642633

Transcription factor: ATF1 (activating transcription factor 1)
